One subsystem of Feist2007_EcMetabol_flux2 (BioModels MODEL3023641273), a genome-scale metabolic model of Escherichia coli: 20 reactions and 22 genes.

1. Alanyl tRNA synthetase, EC 6.1.1.7
   L Alanine + ATP + tRNA Ala R → L Alanyl tRNA Ala + AMP + Diphosphate  (cytosol)
   Genes: alaS

2. Arginyl tRNA synthetase, EC 6.1.1.19
   L Arginine + ATP + tRNA Arg R → AMP + L Arginyl tRNA Arg + Diphosphate  (cytosol)
   Genes: argS

3. Asparaginyl tRNA synthetase, EC 6.1.1.22
   L Asparagine + ATP + tRNA Asn → AMP + L Asparaginyl tRNA Asn + Diphosphate  (cytosol)
   Genes: asnS

4. Aspartyl tRNA synthetase, EC 6.1.1.12
   L Aspartate + ATP + tRNA Asp R → AMP + L Aspartyl tRNA Asp + Diphosphate  (cytosol)
   Genes: aspS

5. Cysteinyl tRNA synthetase, EC 6.1.1.16
   ATP + L Cysteine + tRNA Cys R → AMP + L Cysteinyl tRNA Cys + Diphosphate  (cytosol)
   Genes: cysS

6. Glutaminyl tRNA synthetase, EC 6.1.1.18
   ATP + L Glutamine + tRNA Gln R → AMP + L Glutaminyl tRNA Gln + Diphosphate  (cytosol)
   Genes: glnS

7. Glycyl tRNA synthetase, EC 6.1.1.14
   ATP + Glycine + tRNA Gly R → AMP + Glycyl tRNA Gly + Diphosphate  (cytosol)
   Genes: glyS and glyQ

8. Histidyl tRNA synthetase, EC 6.1.1.21
   ATP + L Histidine + tRNA His R → AMP + L Histidyl tRNA His + Diphosphate  (cytosol)
   Genes: hisS

9. Isoleucyl tRNA synthetase, EC 6.1.1.5
   ATP + L Isoleucine + tRNA Ile R → AMP + L Isoleucyl tRNA Ile + Diphosphate  (cytosol)
   Genes: ileS

10. Leucyl tRNA synthetase, EC 6.1.1.4
   ATP + L Leucine + tRNA Leu R → AMP + L Leucyl tRNA Leu + Diphosphate  (cytosol)
   Genes: leuS

11. Lysyl tRNA synthetase, EC 6.1.1.6
   ATP + L Lysine + tRNA Lys R → AMP + L Lysine tRNA Lys + Diphosphate  (cytosol)
   Genes: lysU or lysS

12. Methionyl tRNA synthetase, EC 6.1.1.10
   ATP + L Methionine + tRNA Met R → AMP + L Methionyl tRNA Met + Diphosphate  (cytosol)
   Genes: metG

13. Methionyl tRNA formyltransferase, EC 2.1.2.9
   10 Formyltetrahydrofolate + L Methionyl tRNA Met → N Formylmethionyl tRNA + H + 5 6 7 8 Tetrahydrofolate  (cytosol)
   Genes: fmt

14. Phenylalanyl tRNA synthetase, EC 6.1.1.20
   ATP + L Phenylalanine + tRNA Phe R → AMP + L Phenylalanyl tRNA Phe + Diphosphate  (cytosol)
   Genes: pheT and pheS

15. Prolyl tRNA synthetase, EC 6.1.1.15
   ATP + L Proline + tRNA Pro R → AMP + Diphosphate + L Prolyl tRNA Pro  (cytosol)
   Genes: proS

16. Seryl tRNA synthetase, EC 6.1.1.11
   ATP + L Serine + tRNA Ser R → AMP + Diphosphate + L Seryl tRNA Ser  (cytosol)
   Genes: serS

17. Seryl tRNA synthetase selenocystein, EC 6.1.1.11
   ATP + L Serine + tRNA SeCys R → AMP + Diphosphate + L Seryl tRNA Sec  (cytosol)
   Genes: serS

18. selenocysteine synthase, EC 2.9.1.1
   Selenophosphate + L Seryl tRNA Sec → H + Phosphate + L Selenocysteinyl tRNA Sec  (cytosol)
   Genes: selA

19. Threonyl tRNA synthetase, EC 6.1.1.3
   ATP + L Threonine + tRNA Thr R → AMP + Diphosphate + L Threonyl tRNA Thr  (cytosol)
   Genes: thrS

20. Tryptophanyl tRNA synthetase, EC 6.1.1.2
   ATP + tRNA Trp R + L Tryptophan → AMP + Diphosphate + L Tryptophanyl tRNA Trp  (cytosol)
   Genes: trpS

Genes: alaS, argS, asnS, aspS, cysS, fmt, glnS, glyS, glyQ, hisS, ileS, leuS, lysU, lysS, metG, pheT, pheS, proS, selA, serS, thrS, trpS

Subsystem: tRNA Charging